Pathway: glycolysis
Organism: Geobacillus stearothermophilus (Bacillus stearothermophilus)

Class: Carbohydrate degradation

Sub-pathway: D-glyceraldehyde 3-phosphate and glycerone phosphate from D-glucose
Step 2 of 4: Glucose-6-phosphate isomerase 1, gene pgi1, UniProt P13375, EC 5.3.1.9
  alpha-D-glucose 6-phosphate = beta-D-fructose 6-phosphate [RHEA:11816]
  Location: Cytoplasm
  Evidence for the pathway: by sequence model
Step 2 of 4: Glucose-6-phosphate isomerase 2, gene pgi2, UniProt P13376, EC 5.3.1.9
  alpha-D-glucose 6-phosphate = beta-D-fructose 6-phosphate [RHEA:11816]
  Location: Cytoplasm
  Evidence for the pathway: by sequence model
Step 3 of 4: ATP-dependent 6-phosphofructokinase, gene pfkA, UniProt P00512, EC 2.7.1.11
  beta-D-fructose 6-phosphate + ATP = beta-D-fructose 1,6-bisphosphate + ADP + H(+) [RHEA:16109] PMID:8136379
  Cofactors: Mg(2+)
  Regulation: Allosterically activated by ADP and other diphosphonucleosides, and allosterically inhibited by phosphoenolpyruvate.
  Location: Cytoplasm
  Evidence for the pathway: by sequence model
Step 4 of 4: Fructose-bisphosphate aldolase, gene fba, UniProt P94453, EC 4.1.2.13
  beta-D-fructose 1,6-bisphosphate = D-glyceraldehyde 3-phosphate + dihydroxyacetone phosphate [RHEA:14729]
  Cofactors: Zn(2+)

Sub-pathway: D-glyceraldehyde 3-phosphate from glycerone phosphate
Step 1 of 1: Triosephosphate isomerase, gene tpiA, UniProt P00943, EC 5.3.1.1
  D-glyceraldehyde 3-phosphate = dihydroxyacetone phosphate [RHEA:18585]
  Location: Cytoplasm
  Evidence for the pathway: by sequence model

Sub-pathway: pyruvate from D-glyceraldehyde 3-phosphate
Step 1 of 5: Glyceraldehyde-3-phosphate dehydrogenase, gene gap, UniProt P00362, EC 1.2.1.12
  D-glyceraldehyde 3-phosphate + phosphate + NAD(+) = (2R)-3-phospho-glyceroyl phosphate + NADH + H(+) [RHEA:10300]
  Location: Cytoplasm
  Function: Catalyzes the oxidative phosphorylation of glyceraldehyde 3-phosphate (G3P) to 1,3-bisphosphoglycerate (BPG) using the cofactor NAD. The first reaction step involves the formation of a hemiacetal intermediate between G3P and a cysteine residue, and this hemiacetal intermediate is then oxidized to a thioester, with concomitant reduction of NAD to NADH. The reduced NADH is then exchanged with the second NAD, and the thioester is attacked by a nucleophilic inorganic phosphate to produce BPG.
  Evidence for the pathway: curator inference
Step 2 of 5: Phosphoglycerate kinase, gene pgk, UniProt P18912, EC 2.7.2.3
  (2R)-3-phosphoglycerate + ATP = (2R)-3-phospho-glyceroyl phosphate + ADP [RHEA:14801] PMID:1433299
  Location: Cytoplasm
  Evidence for the pathway: by sequence model
Step 3 of 5: 2,3-bisphosphoglycerate-independent phosphoglycerate mutase, gene gpmI, UniProt Q9X519, EC 5.4.2.12
  (2R)-2-phosphoglycerate = (2R)-3-phosphoglycerate [RHEA:15901] PMID:10388626
  Cofactors: Mn(2+)
  Regulation: Could be inhibited during sporulation by acidification of the forespore, thus allowing accumulation of the spore's large depot of 3-phosphoglyceric acid.
  Function: Essential for rapid growth and for sporulation. Catalyzes the interconversion of 2-phosphoglycerate (2-PGA) and 3-phosphoglycerate (3-PGA).
  Evidence for the pathway: curator inference
Step 5 of 5: Pyruvate kinase, gene pyk, UniProt Q02499, EC 2.7.1.40
  phosphoenolpyruvate + ADP + H(+) => pyruvate + ATP [RHEA:18157] PMID:15749828, PMID:3711058
  Cofactors: Mg(2+), K(+)
  Regulation: Exhibits homotropic positive cooperativity for PEP (PubMed:3711058). Allosterically activated by ribose-5-phosphate, AMP and other nucleoside monophosphates but not by fructose-1,6-bisphosphate (PubMed:3711058).
  Function: Catalyzes the phosphoryl transfer from phosphoenolpyruvate (PEP) to ADP to form pyruvate and ATP (PubMed:15749828, PubMed:3711058). Has a broad specificity for nucleoside diphosphates and can use ADP, GDP, IDP and UDP (PubMed:3711058).
  Evidence for the pathway: curator inference
